Flna: innate immunity interactions
Curated in InnateDB. Organism: Mus musculus.

Flna physically interacts with Map2k4 (physical interaction). gst pull down, forebrain, PMID 17145501